indolebutyric acid
Homo sapiens, Comparative Toxicogenomics Database, MeSH C014612

Indolebutyric acid analog results in increased expression of protein:
- NFKBIA (PMID 23499788)

Indolebutyric acid analog results in increased cleavage of protein:
- PARP1 (PMID 23499788)

Effects on cell and tissue processes:
- indolebutyric acid analog results in decreased cell population proliferation, in MCF-7 Cells (PMID 23499788)
- indolebutyric acid analog results in decreased cell population proliferation, in Breast, Cell Line, Tumor (PMID 23499788)
- indolebutyric acid analog results in increased protein ubiquitination, in MCF-7 Cells (PMID 23499788)
- indolebutyric acid analog results in increased protein ubiquitination, in Breast, Cell Line, Tumor (PMID 23499788)
